Organism: Mus musculus
Source: miRTarBase
Content: experimentally tested microRNA to target interactions; genes are those of the organism named

Weak evidence from HITS-CLIP聽, PMID 24038734 (1):
- Kcnb1 (potassium voltage gated channel, Shab-related subfamily, member 1)

microRNA: hsa-miR-5695
